Curated chemical-gene interactions, Comparative Toxicogenomics Database
Organism: Homo sapiens

The compound results in increased expression of protein:
- AKT1, GSK3B, WNT5A (PMID 37409350)

The compound results in decreased expression of protein:
- CTNNB1, MAPT (PMID 37409350)

Interactions in context:
- the compound inhibits the reaction [Aluminum Hydroxide results in increased expression of AKT1 protein] (PMID 37409350)
- the compound inhibits the reaction [[Tretinoin co-treated with BDNF protein co-treated with Aluminum Hydroxide] results in decreased expression of AKT1 protein] (PMID 37409350)
- the compound inhibits the reaction [[Tretinoin co-treated with BDNF protein] results in decreased expression of AKT1 protein] (PMID 37409350)
- the compound inhibits the reaction [Aluminum Hydroxide promotes the reaction [[Tretinoin co-treated with BDNF protein] results in decreased expression of PPP1CA protein]] (PMID 37409350)
- the compound inhibits the reaction [Aluminum Hydroxide promotes the reaction [[Tretinoin co-treated with BDNF protein] results in decreased expression of WNT5A protein]] (PMID 37409350)
- the compound inhibits the reaction [Aluminum Hydroxide promotes the reaction [[Tretinoin co-treated with BDNF protein] results in increased expression of GSK3B protein]] (PMID 37409350)
- the compound inhibits the reaction [[Tretinoin co-treated with Aluminum Hydroxide co-treated with BDNF protein] results in decreased expression of CTNNB1 protein] (PMID 37409350)
- the compound inhibits the reaction [[Tretinoin co-treated with BDNF protein] results in decreased expression of CTNNB1 protein] (PMID 37409350)
- the compound inhibits the reaction [[Tretinoin co-treated with BDNF protein] results in decreased expression of PPP1CA protein] (PMID 37409350)
- the compound inhibits the reaction [[Tretinoin co-treated with BDNF protein] results in decreased expression of WNT5A protein] (PMID 37409350)
- the compound inhibits the reaction [[Tretinoin co-treated with BDNF protein] results in increased expression of GSK3B protein] (PMID 37409350)
- the compound inhibits the reaction [[Tretinoin co-treated with BDNF protein] results in increased expression of MAPT protein] (PMID 37409350)
- the compound promotes the reaction [Aluminum Hydroxide inhibits the reaction [[Tretinoin co-treated with BDNF protein] results in increased expression of MAPT protein]] (PMID 37409350)
- the compound inhibits the reaction [Aluminum Hydroxide results in decreased expression of CTNNB1 protein] (PMID 37409350)
- [the compound co-treated with toxoflavin] results in decreased activity of ERN1 protein (PMID 35840659)
- the compound inhibits the reaction [Aluminum Hydroxide results in increased expression of GSK3B protein] (PMID 37409350)
- the compound inhibits the reaction [Aluminum Hydroxide results in decreased expression of WNT5A protein] (PMID 37409350)

Effects on cell and tissue processes:
- the compound inhibits the reaction [Aluminum Hydroxide results in decreased antioxidant activity], in Bone Marrow, Cell Line, Tumor (PMID 37409350)
- the compound inhibits the reaction [[Tretinoin co-treated with BDNF protein co-treated with Aluminum Hydroxide] results in decreased antioxidant activity], in Bone Marrow, Cell Line, Tumor (PMID 37409350)
- the compound inhibits the reaction [[Tretinoin co-treated with BDNF protein] results in decreased antioxidant activity], in Bone Marrow, Cell Line, Tumor (PMID 37409350)
- the compound inhibits the reaction [Aluminum Hydroxide promotes the reaction [[Tretinoin co-treated with BDNF protein] results in increased positive regulation of glutathione biosynthetic process]], in Bone Marrow, Cell Line, Tumor (PMID 37409350)
- the compound inhibits the reaction [Aluminum Hydroxide results in increased positive regulation of glutathione biosynthetic process], in Bone Marrow, Cell Line, Tumor (PMID 37409350)
- the compound inhibits the reaction [Aluminum Hydroxide promotes the reaction [[Tretinoin co-treated with BDNF protein] results in increased positive regulation of lipid catabolic process]], in Bone Marrow, Cell Line, Tumor (PMID 37409350)
- the compound inhibits the reaction [Aluminum Hydroxide results in increased positive regulation of lipid catabolic process], in Bone Marrow, Cell Line, Tumor (PMID 37409350)
- the compound inhibits the reaction [[Tretinoin co-treated with BDNF protein] results in increased positive regulation of lipid catabolic process], in Bone Marrow, Cell Line, Tumor (PMID 37409350)
- the compound inhibits the reaction [Aluminum Hydroxide promotes the reaction [[Tretinoin co-treated with BDNF protein] results in increased positive regulation of protein oxidation]], in Bone Marrow, Cell Line, Tumor (PMID 37409350)
- the compound inhibits the reaction [Aluminum Hydroxide results in increased positive regulation of protein oxidation], in Bone Marrow, Cell Line, Tumor (PMID 37409350)
- the compound inhibits the reaction [[Tretinoin co-treated with BDNF protein] results in increased positive regulation of protein oxidation], in Bone Marrow, Cell Line, Tumor (PMID 37409350)
- the compound inhibits the reaction [Aluminum Hydroxide promotes the reaction [[Tretinoin co-treated with BDNF protein] results in increased positive regulation of reactive oxygen species biosynthetic process]], in Bone Marrow, Cell Line, Tumor (PMID 37409350)
- the compound inhibits the reaction [Aluminum Hydroxide results in increased positive regulation of reactive oxygen species biosynthetic process], in Bone Marrow, Cell Line, Tumor (PMID 37409350)
- the compound inhibits the reaction [[Tretinoin co-treated with BDNF protein] results in increased positive regulation of reactive oxygen species biosynthetic process], in Bone Marrow, Cell Line, Tumor (PMID 37409350)
- [toxoflavin co-treated with the compound] results in increased reactive oxygen species metabolic process (PMID 35840659)
- [[toxoflavin co-treated with the compound] results in increased reactive oxygen species metabolic process] which results in increased abundance of Reactive Oxygen Species (PMID 35840659)

Compound: dihydrolipoic acid (MeSH C015144)
